Organism: Homo sapiens
Source: CORUM
Purification: anti bait coimmunoprecipitation; two hybrid
Reference: PMID 15327775

Subunits (3):
- CHAF1A (chromatin assembly factor 1 subunit A): Chromatin assembly factor 1 subunit A
- MBD1 (methyl-CpG binding domain protein 1): Methyl-CpG-binding domain protein 1
- SETDB1 (SET domain bifurcated histone lysine methyltransferase 1): Histone-lysine N-methyltransferase SETDB1

Complex: Replication-coupled CAF-1-MBD1-ETDB1 complex
Formation of CAF-1-MBD1-SETDB1 complex occurs during S phase of cell cycle. This complex facilitates methylation of H3-K9 during replication-coupled chromatin assembly.
Functions: mitotic S phase; nucleus; DNA replication; DNA topological change; protein methylation; regulation of gene expression; chromosome organization; genomic imprinting
